Pathway figure: Differentially expressed structural gene regulatory network of the anthocyanin biosynthetic pathway in raspberry
Paper: Integrated metabolomics and transcriptomics unravel the biosynthZaesis mechanism of anthocyanin in postharvest red raspberry (Rubus idaeus L.). Huajun Sun, et al. Front Plant Sci. 2025;16(NA). PMC12106431, F4

Caption: Differentially expressed structural gene regulatory network of the anthocyanin biosynthetic pathway in raspberry. Expression levels from low to high are represented as brown to blue. PAL, phenylalanine ammonia lyase; C4H, cinnamate 4-hydroxylase; CHS, chalcone synthase; CHI, chalcone isomerase; F3H, flavanone 3-hydroxylase; F3’H, flavonoid 3’-hydroxylase; DFR, dihydroflavonol 4-reductase; ANS, anthocyanin synthase; UFGT, flavonoid 3-O-glucosyltransferase
